Curated chemical-gene interactions, Comparative Toxicogenomics Database
Organism: Homo sapiens

Interactions in context:
- SLC5A5 protein results in increased uptake of the compound (PMID 15221289)
- sodium perchlorate inhibits the reaction [SLC5A5 protein results in increased uptake of the compound] (PMID 15221289)

Compound: Technetium (MeSH D013667)
